# A0A0A0MR89
Organism: Homo sapiens

Ligands in cell-cell communication lists:
1. NLGN1 (Neuroligin-1): listed by OmniPath ligrecextra; PMID 8576240
2. NLGN2 (Neuroligin-2): listed by OmniPath ligrecextra; PMID 8576240
3. NXPH1 (Neurexophilin-1): listed by OmniPath ligrecextra; PMID 9856994
4. NXPH3 (Neurexophilin-3): listed by OmniPath ligrecextra; PMID 9856994